# RAMP1
Organism: Homo sapiens
Protein name: Receptor activity-modifying protein 1

Ligands in cell-cell communication lists:
- CALCA (Calcitonin gene-related peptide 1): listed by Baccin 2019 (via LIANA), CellTalkDB, Cellinker (via LIANA), ConnectomeDB2025, EMBRACE (via LIANA), Guide to Pharmacology (via LIANA), LRdb, NicheNet v1, NicheNet v2, OmniPath ligrecextra, Qiao 2014, Ramilowski 2015, connectomeDB2020, iTALK; secreted ligand; literature supported; stimulation; PMID 9620797, 12234182, 11023820, 12565884, 14722252, 15692146, 16531504, 18599553, 26125036, 30139742, 11033437, 30209400, 11693189, 33602864, 38603770
- CALCB (Calcitonin gene-related peptide 2): listed by Baccin 2019 (via LIANA), CellTalkDB, ConnectomeDB2025, EMBRACE (via LIANA), Guide to Pharmacology (via LIANA), HPMR (via LIANA), LIANA consensus, LRdb, NicheNet v1, NicheNet v2, OmniPath ligrecextra, Ramilowski 2015, connectomeDB2020, iTALK; secreted ligand; literature supported; stimulation; PMID 12529937, 15692146, 18599553, 27784654, 9620797, 11693189
- IAPP (Islet amyloid polypeptide): listed by Baccin 2019 (via LIANA), CellTalkDB, Cellinker (via LIANA), ConnectomeDB2025, Guide to Pharmacology (via LIANA), LIANA consensus, LRdb, NicheNet v1, NicheNet v2, OmniPath ligrecextra, Qiao 2014, Ramilowski 2015, connectomeDB2020, iTALK; secreted ligand; inferred from the human pair; literature supported; predicted; stimulation; PMID 10385705, 24169554
- ADM2 (Protein ADM2): listed by Baccin 2019 (via LIANA), CellTalkDB, Cellinker (via LIANA), ConnectomeDB2025, Guide to Pharmacology (via LIANA), LIANA consensus, LRdb, NicheNet v1, NicheNet v2, OmniPath ligrecextra, Ramilowski 2015, connectomeDB2020, iTALK; secreted ligand; literature supported; stimulation; PMID 12684503, 30139742, 21658025
- ADM (Pro-adrenomedullin): listed by CellTalkDB, Cellinker (via LIANA), ConnectomeDB2025, Guide to Pharmacology (via LIANA), LIANA consensus, NicheNet v1, NicheNet v2; predicted; PMID 15361343, 30139742
- VIP (VIP peptides): listed by CellTalkDB, LIANA consensus, NicheNet v1; predicted; PMID 15361343
- ADCYAP1 (Pituitary adenylate cyclase-activating polypeptide): listed by NicheNet v1; predicted
- AVP (Vasopressin-neurophysin 2-copeptin): listed by NicheNet v1; predicted
- CGA (Glycoprotein hormones alpha chain): listed by NicheNet v1; predicted
- CRH (Corticotropin-releasing hormone): listed by NicheNet v1; predicted
- DCLK3 (Serine/threonine-protein kinase DCLK3): listed by Cellinker (via LIANA)
- FGFR2 (Fibroblast growth factor receptor 2): listed by Cellinker (via LIANA)
- FSHB (Follitropin subunit beta): listed by NicheNet v1; predicted
- GCG (Pro-glucagon): listed by NicheNet v1; predicted
- GHRH (Somatoliberin): listed by NicheNet v1; predicted
- GIP (Gastric inhibitory polypeptide): listed by NicheNet v1; predicted
- INSL3 (Insulin-like 3): listed by NicheNet v1; predicted
- LHB (Lutropin subunit beta): listed by NicheNet v1; predicted
- NPS (Neuropeptide S): listed by NicheNet v1; predicted
- POMC (Pro-opiomelanocortin): listed by NicheNet v1; predicted
- PTH (Parathyroid hormone): listed by NicheNet v1; predicted
- PTH2 (Tuberoinfundibular peptide of 39 residues): listed by NicheNet v1; predicted
- PTHLH (Parathyroid hormone-related protein): listed by NicheNet v1; predicted
- RLN1 (Prorelaxin H1): listed by NicheNet v1; predicted
- RLN2 (Prorelaxin H2): listed by NicheNet v1; predicted
- RLN3 (Relaxin-3): listed by NicheNet v1; predicted
- SCT (Secretin): listed by NicheNet v1; predicted
- TSHB (Thyrotropin subunit beta): listed by NicheNet v1; predicted